# Histone-lysine N-methyltransferase SUV420H1 (gene SUV420H1, UniProt Q29RP8, BMDBP00419)

Organism: Bos taurus
Type: enzyme
EC: 2.1.1.362, 2.1.1.361
General function: Involved in histone-lysine N-methyltransferase activity
Specific function: Histone methyltransferase that specifically trimethylates 'Lys-20' of histone H4. H4 'Lys-20' trimethylation represents a specific tag for epigenetic transcriptional repression. Mainly functions in pericentric heterochromatin regions, thereby playing a central role in the establishment of constitutive heterochromatin in these regions. SUV420H1 is targeted to histone H3 via its interaction with RB1 family proteins (RB1, RBL1 and RBL2)

## Associated metabolites
L-Lysine; S-Adenosylhomocysteine; S-Adenosylmethionine